# chlorophyllase (chlorophyllase 2, CLH2, UniProt O22527)

Organism: Arabidopsis thaliana
EC: 3.1.1.14

## Reactions catalysed
Chlorophyll a + Water => chlorophyllide a  + Hydrogen Ion + Phytol

## Function
Chlorophyllase is an enzyme in the chloroplast that catalyzes a reaction in the chlorophyll a degradation I pathway whereby chlorophyll a is converted into chlorophyllide a and phytol.In Arabidopsis thaliana, chlorophyllase is encoded by 2 differentially expressed genes (CLH1, CLH2).